MNXR162202: Phospholipase D (16:1(9Z)/18:3(9Z,12Z,15Z)) (phosphatidylethanolamine)

Reaction: 1-9-hexadecenoyl-2-9,12,15-octadecatrienoyl-sn-glycerol-3-phosphate + ethanolamine = Phosphatidylethanolamine(16:1(9Z)/18:3(9Z,12Z,15Z)) + H2O
Not balanced or not checked.

The same reaction in each source database:
- BiGG PLDPE_HDE_ALNA_c (Phospholipase D (16:1(9Z)/18:3(9Z,12Z,15Z)) (phosphatidylethanolamine)): Ethanolamine + H+ + 1-9-hexadecenoyl-2-9,12,15-octadecatrienoyl-sn-glycerol-3-phosphate = H2O H2O + Phosphatidylethanolamine(16:1(9Z)/18:3(9Z,12Z,15Z))
